# Abciximab Action Pathway (SMP0121127, PW122405)

Organism: Homo sapiens
Category: Metabolite Pathway / Drug Action

## Description
Abciximab or Abcixifiban is a platelet aggregation inhibitor drug sold under the name ReoPro. It is administered intravenously, and can act to decrease platelet aggregation for up to two days after administration. Abciximab is an antigen binding fragment that targets glycoprotein IIb/IIIa receptors on the outer membrane of platelets. In the vein, Abciximab causes a conformational change in the integrins on the surface of activated platelets. This prevents the binding of fibrinogen to these integrins, which in turn prevents the platelets from being held together by these fibrinogen fibres. The conformational change also prevents the binding of von Willebrand factor to the platelets, which also prevents aggregation and adhesion.

## Proteins
Integrin alpha-IIb (ITGA2B, P08514); Integrin beta-3 (ITGB3, P05106)

## References
PMID 13679645, PMID 11588534, PMID 12165285, PMID 18510478, PMID 12749745, PMID 29126136, PMID 2439501, PMID 2345548, PMID 2322558, PMID 6688357, PMID 2990550, PMID 14702039